Organism: Bacillus cereus (strain ATCC 14579 / DSM 31 / CCUG 7414 / JCM 2152 / NBRC 15305 / NCIMB 9373 / NCTC 2599 / NRRL B-3711)

Sub-pathway: UDP from UMP (UMPK route)
Step 1 of 1: Uridylate kinase, gene pyrH (BC_3823), UniProt Q819Y0, EC 2.7.4.22
  UMP + ATP = UDP + ADP [RHEA:24400]
  Regulation: Allosterically activated by GTP. Inhibited by UTP.
  Location: Cytoplasm
  Function: Catalyzes the reversible phosphorylation of UMP to UDP.
  Evidence for the pathway: by sequence model

Sub-pathway: CTP from UDP
Step 2 of 2: CTP synthase, gene pyrG (BC_5338), UniProt Q814T2, EC 6.3.4.2
  UTP + L-glutamine + ATP + H2O = CTP + L-glutamate + ADP + phosphate + 2 H(+) [RHEA:26426]
  L-glutamine + H2O = L-glutamate + NH4(+) [RHEA:15889]
  UTP + NH4(+) + ATP = CTP + ADP + phosphate + 2 H(+) [RHEA:16597]
  Regulation: Allosterically activated by GTP, when glutamine is the substrate; GTP has no effect on the reaction when ammonia is the substrate. The allosteric effector GTP functions by stabilizing the protein conformation that binds the tetrahedral intermediate(s) formed during glutamine hydrolysis. Inhibited by the product CTP, via allosteric rather than competitive inhibition.
  Function: Catalyzes the ATP-dependent amination of UTP to CTP with either L-glutamine or ammonia as the source of nitrogen. Regulates intracellular CTP levels through interactions with the four ribonucleotide triphosphates.
  Evidence for the pathway: by sequence model

Pathway: CTP biosynthesis via de novo pathway (pyrimidine metabolism) in Bacillus cereus (strain ATCC 14579 / DSM 31 / CCUG 7414 / JCM 2152 / NBRC 15305 / NCIMB 9373 / NCTC 2599 / NRRL B-3711).
